Organoselenium Compounds
Mus musculus, Comparative Toxicogenomics Database, MeSH D016566

Organoselenium Compounds results in increased activity of protein:
- Ephx1 (PMID 17163488)

Organoselenium Compounds results in increased expression of protein:
- Gpx1 (PMID 20883674)

Organoselenium Compounds results in decreased expression of protein:
- Tnf (PMID 31400342)

Interactions in context:
- [Organoselenium Compounds co-treated with Lipopolysaccharides] results in increased expression of GPX1 protein (PMID 20883674)
- Organoselenium Compounds inhibits the reaction [Freund's Adjuvant results in increased expression of IFNG mRNA] (PMID 31400342)
- Organoselenium Compounds results in decreased susceptibility to [Lipopolysaccharides results in increased expression of NOS2 mRNA] (PMID 20883674)
- Organoselenium Compounds results in decreased susceptibility to [Lipopolysaccharides results in increased expression of NOS2 protein] (PMID 20883674)
- Organoselenium Compounds inhibits the reaction [Freund's Adjuvant results in increased expression of PTGS2 mRNA] (PMID 31400342)
- Organoselenium Compounds results in decreased susceptibility to [Lipopolysaccharides results in increased expression of PTGS2 protein] (PMID 20883674)
- Organoselenium Compounds results in decreased susceptibility to [Lipopolysaccharides results in increased expression of TNF mRNA] (PMID 20883674)

Effects on cell and tissue processes:
- Organoselenium Compounds inhibits the reaction [Glutamic Acid results in increased behavioral response to chemical pain], in Foot (PMID 31400342)
- Naloxone inhibits the reaction [[Organoselenium Compounds results in decreased response to heat] which results in decreased behavioral response to pain], in Foot (PMID 31400342)
- Organoselenium Compounds inhibits the reaction [[Freund's Adjuvant results in increased response to mechanical stimulus] which results in increased behavioral response to pain], in Foot (PMID 31400342)
- [Organoselenium Compounds results in decreased response to heat] which results in decreased behavioral response to pain, in Foot (PMID 31400342)
- [Organoselenium Compounds binds to Copper] which results in decreased cell population proliferation, in Fibroblasts, Cell Line, Tumor (PMID 25167922)
- Organoselenium Compounds inhibits the reaction [Freund's Adjuvant results in increased positive regulation of cellular extravasation], in Foot (PMID 31400342)
- Organoselenium Compounds inhibits the reaction [Freund's Adjuvant affects regulation of lymphatic vessel size], in Foot (PMID 31400342)
- Naloxone inhibits the reaction [Organoselenium Compounds results in decreased response to heat], in Foot (PMID 31400342)
- Organoselenium Compounds results in decreased response to heat, in Foot (PMID 31400342)
- Organoselenium Compounds inhibits the reaction [Freund's Adjuvant results in increased response to mechanical stimulus], in Foot (PMID 31400342)
